Seglitide acetate (USAN)
KEGG drug D05812

Properties
  Formula: C44H56N8O7. C2H4O2
  Exact mass: 868.4483
  Mol weight: 869.02

Efficacy
  Antidiabetic, Somatostatin receptor antagonist

Pathways of the targets
  cAMP signaling pathway (hsa04024)
  Neuroactive ligand-receptor interaction (hsa04080)
  Gastric acid secretion (hsa04971)

Classification
  Target-based classification of drugs > G Protein-coupled receptors > Rhodopsin family > Somatostatin > SSTR

Comment
  somatostatin analog

Cross-references
  CAS: 99248-33-6
  PubChem: 47207473
  LigandBox: D05812
